Radulescu2008_NFkB_hierarchy_M_39_65_90 (BioModels BIOMD0000000227)

Organism: Mus musculus
Publication: PMID 18854041
Annotated as: KEGG mmu04660, GO:0007249

NFkB model M(39,65,90) - most complex model
This is a model of NFkB pathway functioning from hierarchy of models of decreasing complexity, created to demonstrate application of model reduction methods proposed in
Robust simplifications of multiscale biochemical networks.
Radulescu O, Gorban A., Zinovyev A., Lilienbaum. A. BMC Syst Biol2008:2:86 18854041,
Abstract:
BACKGROUND: Cellular processes such as metabolism, decision making in development and differentiation, signalling, etc., can be modeled as large networks of biochemical reactions. In order to understand the functioning of these systems, there is a strong need for general model reduction techniques allowing to simplify models without loosing their main properties. In systems biology we also need to compare models or to couple them as parts of larger models. In these situations reduction to a common level of complexity is needed. RESULTS: We propose a systematic treatment of model reduction of multiscale biochemical networks. First, we consider linear kinetic models, which appear as "pseudo-monomolecular" subsystems of multiscale nonlinear reaction networks. For such linear models, we propose a reduction algorithm which is based on a generalized theory of the limiting step that we have developed in 1. Second, for non-linear systems we develop an algorithm based on dominant solutions of quasi-stationarity equations. For oscillating systems, quasi-stationarity and averaging are combined to eliminate time scales much faster and much slower than the period of the oscillations. In all cases, we obtain robust simplifications and also identify the critical parameters of the model. The methods are demonstrated for simple examples and for a more complex model of NF-kappaB pathway. CONCLUSION: Our approach allows critical parameter identification and produces hierarchies of models. Hierarchical modeling is important in "middle-out" approaches when there is need to zoom in and out several levels of complexity. Critical parameter identification is an important issue in systems biology withpotential applications to biological control and therapeutics. Our approach also deals naturally with the presence of multiple time scales, which is a general property of systems biology models.
The models are provided in CellDesigner v3.5 format. The name of the model M(x,y,z) should be deciphered as following:
x - number of species y - number of reactions z - number of parameters
Simulation protocol: The model can be simulated in CellDesigner directly, or in any simulator supporting events. The simulation period should be set up in 40 hours (t=144000 sec). The 'signal' event applies signal to the pathway at the moment t=20 hours=72000 sec. This model reproduces Figure 7c (M(39,65,90)) of the publication.
For additional information please contact Andrei.Zinovyev at curie.fr

Compartments: default (size 1) GO:0005829; nucleus (size 1) GO:0005634

Species
- FTAx: symbol s22; protein; in nucleus; initial 0.000333333; UniProt Q04863 Relb
- FTAy: symbol s36; protein; in nucleus; initial 0.000333333; UniProt Q04863 Relb
- FTAz: symbol s65; protein; in nucleus; initial 0.000333333; UniProt Q04863 Relb
- IkB_alpha [nucleus]: symbol s93; protein; initial 0; UniProt Q9Z1E3 Nfkbia
- csa17_degraded: symbol s108; degraded; in nucleus; initial 0; fixed
- sa4_degraded: symbol s109; degraded; in default; initial 0; fixed
- p105: symbol s110; protein; in default; initial 0; UniProt P25799 Nfkb1
- sa438_degraded: symbol s111; degraded; in default; initial 0; fixed
- sa3_degraded: symbol s112; degraded; in default; initial 0; fixed
- mRNAp105: symbol s113; rna; in default; initial 0; Ensembl ENSMUST00000029812
- p50: symbol s114; protein; in default; initial 0; UniProt P25799 Nfkb1
- mRNAp65: symbol s117; rna; in default; initial 0; Ensembl ENSMUST00000025867
- sa8_degraded: symbol s118; degraded; in default; initial 0; fixed
- p65: symbol s119; protein; in default; initial 0; UniProt Q04207 Rela
- sa9_degraded: symbol s120; degraded; in default; initial 0; fixed
- sa13_degraded: symbol s122; degraded; in default; initial 0; fixed
- IkB_alpha [default]: symbol s123; protein; initial 0; UniProt Q9Z1E3 Nfkbia
- sa12_degraded: symbol s124; degraded; in default; initial 0
- A20 [nucleus]: symbol s126; gene; initial 0; UniProt Q60769 Tnfaip3
- mRNAA20: symbol s127; rna; in default; initial 0; Ensembl ENSMUST00000019997
- A20 [default]: symbol s128; protein; initial 0; UniProt Q60769 Tnfaip3
- sa444_degraded: symbol s129; degraded; in default; initial 0; fixed
- IKKi: symbol s130; protein; in default; initial 0; UniProt Q60680 Chuk; UniProt O88351 Ikbkb; UniProt O88522 Ikbkg
- sa19_degraded: symbol s131; degraded; in default; initial 0; fixed
- IKKa: symbol s132; protein; in default; initial 0; UniProt Q60680 Chuk; UniProt O88351 Ikbkb; UniProt O88522 Ikbkg
- IKKn: symbol s133; protein; in default; initial 0; UniProt Q60680 Chuk; UniProt O88351 Ikbkb; UniProt O88522 Ikbkg
- sa20_degraded: symbol s134; degraded; in default; initial 0; fixed
- IKK: symbol s150; gene; in nucleus; initial 0; UniProt Q60680 Chuk; UniProt O88351 Ikbkb; UniProt O88522 Ikbkg
- sa96_degraded: symbol s153; degraded; in default; initial 0; fixed
- sa97_degraded: symbol s154; degraded; in default; initial 0; fixed
- csa21_degraded: symbol s156; degraded; in default; initial 0; fixed
- csa18_degraded: symbol s157; degraded; in default; initial 0; fixed
- csa9_degraded: symbol s158; degraded; in nucleus; initial 0; fixed
- InactivePRaseonp65: symbol s160; complex; in nucleus; initial 0
- ActivePRaseonp65: symbol s165; complex; in nucleus; initial 0
- InactivePRaseonp105: symbol s170; complex; in nucleus; initial 0
- ActivePRaseonp105: symbol s173; complex; in nucleus; initial 0
- mRNAIKB_alpha: symbol s178; rna; in default; initial 0; Ensembl ENSMUST00000021413
- ActivePRaseonIkB_alpha: symbol s185; complex; in nucleus; initial 0
- NFkB:IkB_alpha [default]: symbol s188; complex; initial 0; UniProt P25799 Nfkb1; UniProt Q9Z1E3 Nfkbia; UniProt Q04207 Rela
- NFkB:IKKa:Ikb_alpha: symbol s189; complex; in default; initial 0; UniProt P25799 Nfkb1; UniProt Q9Z1E3 Nfkbia; UniProt Q60680 Chuk; UniProt O88351 Ikbkb; UniProt O88522 Ikbkg; UniProt Q04207 Rela
- NFkB [default]: symbol s190; complex; initial 0; UniProt P25799 Nfkb1; UniProt Q04207 Rela
- IKKa:IKB_alpha: symbol s191; complex; in default; initial 0; UniProt Q60680 Chuk; UniProt O88351 Ikbkb; UniProt O88522 Ikbkg; UniProt Q9Z1E3 Nfkbia
- NFkB:IkB_alpha [nucleus]: symbol s192; complex; initial 0; UniProt P25799 Nfkb1; UniProt Q04207 Rela; UniProt Q9Z1E3 Nfkbia
- Promp65:RNAP2: symbol s193; complex; in nucleus; initial 6.66667e-06
- Promp65:RNAP2:FTAy: symbol s194; complex; in nucleus; initial 0
- NFkB [nucleus]: symbol s195; complex; initial 0; UniProt P25799 Nfkb1; UniProt Q04207 Rela
- Promp105:RNAP1:p50p65: symbol s196; complex; in nucleus; initial 0
- Promp105:RNAP1:p50p65:IkBa: symbol s197; complex; in nucleus; initial 0
- Promp105:RNAP: symbol s198; complex; in nucleus; initial 6.66667e-06
- Promp105:RNAP:FTAX: symbol s199; complex; in nucleus; initial 0
- Promp105:RNAP1:FTAx:p50p65: symbol s200; complex; in nucleus; initial 0
- Promp105:RNAP1:FTAx:p50p65:IkBa: symbol s201; complex; in nucleus; initial 0
- PromIkBa:RNAP3: symbol s205; complex; in nucleus; initial 6.66667e-06
- PromIkBa:RNAP3:FTAz: symbol s206; complex; in nucleus; initial 0
- InactivePRaseonIkB_alpha: symbol s209; complex; in nucleus; initial 0
- PromIkBa:RNAP3:p50p65: symbol s212; complex; in nucleus; initial 0
- PromIkBa:RNAP3:p50p65:IkBa: symbol s213; complex; in nucleus; initial 0
- IkBa:RNAP3:FTAz:p50p65: symbol s214; complex; in nucleus; initial 0
- PromIkBa:RNAP3:FTAz:p50p65:IkB_alpha: symbol s215; complex; in nucleus; initial 0

Reactions
1. re1 (heterodimer association): FTAx + Promp105:RNAP => Promp105:RNAP:FTAX
   rate = kf32 * s198 * s22 - kr32 * s199
2. re8 (heterodimer association): Promp105:RNAP:FTAX + NFkB [nucleus] => Promp105:RNAP1:FTAx:p50p65
   rate = kf64 * s195 * s199 - kr64 * s200
3. re14 (heterodimer association): NFkB [nucleus] + PromIkBa:RNAP3:FTAz => IkBa:RNAP3:FTAz:p50p65
   rate = kf56 * s195 * s206 - kr56 * s214
4. re15 (heterodimer association): IkB_alpha [nucleus] + PromIkBa:RNAP3:p50p65 => PromIkBa:RNAP3:p50p65:IkBa
   rate = kf57 * s93 * s212 - kr57 * s213
5. re19 (heterodimer association): NFkB [nucleus] + Promp105:RNAP => Promp105:RNAP1:p50p65
   rate = kf63 * s195 * s198 - kr63 * s196
6. re20 (heterodimer association): Promp105:RNAP1:p50p65 + IkB_alpha [nucleus] => Promp105:RNAP1:p50p65:IkBa
   rate = kf65 * s93 * s196 - kr65 * s197
7. re21 (heterodimer association): NFkB [nucleus] + PromIkBa:RNAP3 => PromIkBa:RNAP3:p50p65
   rate = kf55 * s195 * s205 - kr55 * s212
8. re22 (heterodimer association): Promp105:RNAP1:FTAx:p50p65 + IkB_alpha [nucleus] => Promp105:RNAP1:FTAx:p50p65:IkBa
   rate = kf66 * s93 * s200 - kr66 * s201
9. re23 (heterodimer association): IkB_alpha [nucleus] + IkBa:RNAP3:FTAz:p50p65 => PromIkBa:RNAP3:FTAz:p50p65:IkB_alpha
   rate = kf58 * s93 * s214 - kr58 * s215
10. re24 (heterodimer association): FTAz + PromIkBa:RNAP3 => PromIkBa:RNAP3:FTAz
   rate = kf48 * s65 * s205 - kr48 * s206
11. re25 (dissociation): Promp105:RNAP1:p50p65:IkBa => Promp105:RNAP + NFkB:IkB_alpha [nucleus]
   rate = kf67 * s197 - kr67 * s192 * s198
12. re26 (dissociation): Promp105:RNAP1:FTAx:p50p65:IkBa => Promp105:RNAP:FTAX + NFkB:IkB_alpha [nucleus]
   rate = kf68 * s201 - kr68 * s192 * s199
13. re27 (dissociation): PromIkBa:RNAP3:FTAz:p50p65:IkB_alpha => PromIkBa:RNAP3:FTAz + NFkB:IkB_alpha [nucleus]
   rate = kf60 * s215 - kr60 * s192 * s206
14. re28 (dissociation): PromIkBa:RNAP3:p50p65:IkBa => PromIkBa:RNAP3 + NFkB:IkB_alpha [nucleus]
   rate = kf59 * s213 - kr59 * s192 * s205
15. re29 (heterodimer association): Promp65:RNAP2 + FTAy => Promp65:RNAP2:FTAy
   rate = kf41 * s36 * s193 - kr41 * s194
16. re30: InactivePRaseonp65 => ActivePRaseonp65
   catalysts: Promp65:RNAP2, Promp65:RNAP2:FTAy
   rate = k42 * s193 + k43 * s194
17. re31: InactivePRaseonp105 => ActivePRaseonp105
   catalysts: Promp105:RNAP1:FTAx:p50p65, Promp105:RNAP:FTAX, Promp105:RNAP, Promp105:RNAP1:p50p65
   rate = k33 * s198 + k34 * s199 + k69 * s196 + k70 * s200
18. re32: InactivePRaseonIkB_alpha => ActivePRaseonIkB_alpha
   catalysts: IkBa:RNAP3:FTAz:p50p65, PromIkBa:RNAP3:p50p65, PromIkBa:RNAP3, PromIkBa:RNAP3:FTAz
   rate = k49 * s205 + k50 * s206 + k62 * s214 + k61 * s212
19. re33: NFkB [nucleus] => csa17_degraded
   rate = k54 * s195
20. re34 (transcriptional activation): ActivePRaseonp105 => mRNAp105
   rate = k35 * s173
21. re35: p105 => sa4_degraded
   rate = k38 * s110
22. re36: mRNAp105 => sa3_degraded
   rate = k37 * s113
23. re37 (translational activation): mRNAp105 => p105 + mRNAp105
   rate = k36 * s113
24. re38: p105 => p50
   rate = k39 * s110
25. re39: p50 => sa438_degraded
   rate = k40 * s114
26. re40 (transcriptional activation): ActivePRaseonp65 => mRNAp65
   rate = k44 * s165
27. re41: mRNAp65 => sa8_degraded
   rate = k46 * s117
28. re42: p65 => sa9_degraded
   rate = k47 * s119
29. re43 (translational activation): mRNAp65 => p65 + mRNAp65
   rate = k45 * s117
30. re44 (transcriptional activation): ActivePRaseonIkB_alpha => mRNAIKB_alpha
   rate = k51 * s185
31. re45: mRNAIKB_alpha => sa12_degraded
   rate = k27 * s178
32. re46: IkB_alpha [default] => sa13_degraded
   rate = k21 * s123
33. re47 (translational activation): mRNAIKB_alpha => IkB_alpha [default] + mRNAIKB_alpha
   rate = k22 * s178
34. re48 (transcriptional activation): A20 [nucleus] => mRNAA20
   catalyst: NFkB [nucleus]
   rate = k19 + k20 * s195
35. re49: IKKn => IKKa (active)
   rate = k1 * s133
36. re52: NFkB:IkB_alpha [default] => NFkB [default]
   rate = k12 * s188
37. re53: IKKn => sa19_degraded
   rate = k2 * s133
38. re56: IKKa (active) => sa20_degraded
   rate = k6 * s132
39. re57: IKKa:IKB_alpha => IKKa (active)
   rate = k8 * s191
40. re58 (heterodimer association): IKKa (active) + NFkB:IkB_alpha [default] => NFkB:IKKa:Ikb_alpha
   rate = k9 * s132 * s188
41. re59 (dissociation): NFkB:IKKa:Ikb_alpha => NFkB [default] + IKKa (active)
   rate = k10 * s189
42. re60: IKKi => sa444_degraded
   rate = k11 * s130
43. re61 (translational activation): mRNAA20 => A20 [default] + mRNAA20
   rate = k16 * s127
44. re62 (heterodimer association): p50 + p65 => NFkB [default]
   rate = kf52 * s114 * s119 - kr52 * s190
45. re63: IKKa (active) => IKKi
   catalyst: A20 [default]
   rate = k5 * s132 + k4 * s132 * s128
46. re64 (transcriptional activation): IKK => IKKn
   rate = k3
47. re65 (heterodimer association): IkB_alpha [default] + NFkB [default] => NFkB:IkB_alpha [default]
   rate = kf13 * s190 * s123 - kr13 * s188
48. re66 (heterodimer association): IkB_alpha [default] + IKKa (active) => IKKa:IKB_alpha
   rate = k7 * s132 * s123
49. re67 (transport): NFkB [default] => 5 NFkB [nucleus]
   rate = kf15 * s190 - kr15 * s195
50. re68 (transport): 5 NFkB:IkB_alpha [nucleus] => NFkB:IkB_alpha [default]
   rate = kf28 * s192 - kr28 * s188
51. re69 (heterodimer association): NFkB [nucleus] + IkB_alpha [nucleus] => NFkB:IkB_alpha [nucleus]
   rate = kf14 * s195 * s93 - kr14 * s192
52. re70: mRNAA20 => sa96_degraded
   rate = k17 * s127
53. re71: A20 [default] => sa97_degraded
   rate = k18 * s128
54. re72 (transport): IkB_alpha [default] => 5 IkB_alpha [nucleus]
   rate = kf23 * s123 - kr23 * s93
55. re74: NFkB [default] => csa21_degraded
   rate = k53 * s190
56. re75: NFkB:IkB_alpha [default] => csa18_degraded
   rate = k71 * s188
57. re76: NFkB:IkB_alpha [nucleus] => csa9_degraded
   rate = k72 * s192

Parameters
k1 = 0; k2 = 0.000125; k3 = 1e-05; k4 = 0.1; k5 = 0.0015; k6 = 0.000125; k7 = 0.24; k8 = 0.1; k9 = 1.2; k10 = 0.1; k11 = 0.000125; k12 = 2e-05
kf13 = 0.5; kr13 = 0; kf14 = 0.5; kr14 = 0; kf15 = 0.0025; kr15 = 8e-05; k16 = 0.5; k17 = 0.0004; k18 = 0.0003; k20 = 5e-07; k19 = 0; k21 = 0.0001
k22 = 0.5; kf23 = 0.001; kr23 = 0.0005; k25 = 0; k27 = 0.0004; kf28 = 0.01; kr28 = 0; kf32 = 10; kr32 = 0.0001; k42 = 0.0005; k43 = 0.1; k33 = 0.0005
k34 = 0.1; k69 = 0.006; k70 = 0.06; k49 = 0.0005; k50 = 0.02; k61 = 0.06; k62 = 0.6; k35 = 0.01; k36 = 0.0041; k37 = 5e-05; k38 = 6e-05; k39 = 0.00013
k40 = 6.4e-05; kf41 = 10; kr41 = 0.0001; k44 = 0.016; k45 = 0.0053; k46 = 5e-05; k47 = 6.4e-05; kf48 = 10; kr48 = 0.0001; k51 = 0.025; kf52 = 0.003; kr52 = 0.001
k53 = 0.0002; k54 = 0.0002; kf55 = 0.62; kr55 = 0.00048; kf56 = 0.62; kr56 = 0.00048; kf57 = 18.4; kr57 = 0.055; kf58 = 18.4; kr58 = 0.055; kf59 = 0.0038; kr59 = 8e-13
kf60 = 0.0038; kr60 = 8e-13; kf63 = 0.62; kr63 = 0.00048; kf64 = 0.62; kr64 = 0.00048; kf65 = 18.4; kr65 = 0.055; kf66 = 18.4; kr66 = 0.055; kf67 = 0.0038; kr67 = 8e-13
kf68 = 0.0038; kr68 = 8e-13; k71 = 0.0002; k72 = 0.0002

Events
- signal: when time > 72000, set k1 = 0.0025